Reaction: acetone + psoralen + an oxidized flavin + 2 H2O = a reduced flavin + (7S)-marmesin + O2
Not balanced or not checked.
Compounds:
- acetone (MNXM398; chebi:15347), C3H6O, charge 0, SMILES CC(C)=O
- psoralen (MNXM4091; chebi:27616), C11H6O3, charge 0, SMILES O=C1C=CC2=CC3=C(C=C2O1)OC=C3
- an oxidized flavin (MNXM729100; chebi:60531), C12H8N4O2*, charge -1, SMILES [*]N1C2=CC(C)=C(C)C=C2N=C2C(=O)[N-]C(=O)N=C21
- H2O (WATER; mnx:WATER), H2O, charge 0, SMILES [H]O[H]
- a reduced flavin (MNXM728238; chebi:62787), C12H11N4O2*, charge 0, SMILES [*]N1C2=CC(C)=C(C)C=C2NC2=C1NC(=O)NC2=O
- (7S)-marmesin (MNXM735083; chebi:6695), C14H14O4, charge 0, SMILES CC(C)(O)[C@@H]1CC2=CC3=C(C=C2O1)OC(=O)C=C3
- O2 (MNXM735438; chebi:15379), O2, charge 0, SMILES O=O

The same reaction in each source database:
- MetaCyc: (+)-marmesin + a reduced [NADPH-hemoprotein reductase] + dioxygen => psoralen + an oxidized [NADPH-hemoprotein reductase] + acetone + 2 H2O

Names: psoralen synthase
EC numbers: 1.14.14.141 (psoralen synthase)
Source identifiers: MetaCyc RXN-8386
MetaNetX MNXR150181
